RHEA:49424: C7-cyclitol 7-kinase

Enzyme classification: EC 2.7.1.214, C7-cyclitol 7-kinase
Equation: validone + ATP = validone 7-phosphate + ADP + H(+)
Left side:
- validone: CHEBI:111542; formula C7H12O5, charge 0; SMILES O=C1C[C@H](CO)[C@@H](O)[C@H](O)[C@H]1O
- ATP [ATP(4−)]: CHEBI:30616; formula C10H12N5O13P3, charge -4; SMILES Nc1ncnc2c1ncn2[C@@H]1O[C@H](COP(=O)([O-])OP(=O)([O-])OP(=O)([O-])[O-])[C@@H](O)[C@H]1O
Right side:
- validone 7-phosphate [validone 7-phosphate(2−)]: CHEBI:111523; formula C7H11O8P, charge -2; SMILES O=C1C[C@H](COP(=O)([O-])[O-])[C@@H](O)[C@H](O)[C@H]1O
- ADP [ADP(3−)]: CHEBI:456216; formula C10H12N5O10P2, charge -3; SMILES Nc1ncnc2c1ncn2[C@@H]1O[C@H](COP(=O)([O-])OP(=O)([O-])[O-])[C@@H](O)[C@H]1O
- H(+) [hydron]: CHEBI:15378; formula H, charge 1; SMILES [H+]
Reaction SMILES (left to right): O=C1C[C@H](CO)[C@@H](O)[C@H](O)[C@H]1O.NC1=NC=NC2=C1N=CN2[C@@H]1O[C@H](COP(=O)([O-])OP(=O)([O-])OP(=O)([O-])[O-])[C@@H](O)[C@H]1O>>O=C1C[C@H](COP(=O)([O-])[O-])[C@@H](O)[C@H](O)[C@H]1O.NC1=NC=NC2=C1N=CN2[C@@H]1O[C@H](COP(=O)([O-])OP(=O)([O-])[O-])[C@@H](O)[C@H]1O.[H+]
Status: approved, chemically balanced.
Cross-references: MetaCyc RXN-9145; KEGG R11406

Enzymes curated in Swiss-Prot (2 proteins, 2 organisms):
- Streptomyces hygroscopicus subsp. jinggangensis (strain 5008): valC, C(7)-cyclitol 7-kinase (Q3T6E2; experimental; PMID:17335096)
- Streptomyces hygroscopicus subsp. limoneus: vldC, C(7)-cyclitol 7-kinase (Q15JG5; by similarity)

Literature: PMID:17335096
